# Mpz
Organism: Mus musculus
Protein name: Myelin protein P0

Receptors in cell-cell communication lists:
- Mpz (Myelin protein P0): listed by Baccin 2020, CellChatDB v2, ConnectomeDB2025, NicheNet v1; MPZ signalling; cell-cell contact; KEGG: mmu04514; inferred from the human pair; membrane ligand; curators' verdict: correct; PMID 37542466
- Mpzl1 (Myelin protein zero-like protein 1): listed by CellChatDB v2, LIANA mouse consensus; MPZ signalling; cell-cell contact; KEGG: mmu04514